A compound

## Properties
* Formula: C29H50O
* Exact mass: 414.3862
* Mol weight: 414.71

## Classification
* Compounds with biological roles > Steroids > 29-Carbon atoms > Poriferastane derivatives
* Phytochemical compounds > Terpenoids > Steroids > Stigmastane

Name of this compound: gamma-Sitosterol
KEGG compound C19654
Also called: 22,23-Dihydroporiferasterol

## Cross-references
* CAS: 83-47-6
* PubChem: 135626122
* KNApSAcK: C00023769 C00046574
